FBXL21P
Type: protein
Organism: Homo sapiens
Identifier: Q9UKT6
Protein name: Putative F-box/LRR-repeat protein 21

Curated causal relations that act on it:
GSK3B (Glycogen synthase kinase-3 beta) up-regulates the activity of FBXL21P by phosphorylation at Thr33 (FYSSLNQtHTHTVLL).
  Evidence (PMID 32937135; Homo sapiens, HEK-293 cell): GSK-3beta phosphorylates FBXL21 and TCAP to activate FBXL21-mediated, phosphodegron-dependent TCAP degradation. These results show direct GSK-3beta phosphorylation of TCAP S157 and FBXL21 T33 sites.